Reaction: 2-oxoglutarate + L-hyoscyamine + O2 = CO2 + H(+) + succinate + (6S)-Hydroxyhyoscyamine
Mass and charge balanced.

The same reaction in each source database:
- KEGG: L-Hyoscyamine + 2-Oxoglutarate + Oxygen <=> (6S)-Hydroxyhyoscyamine + Succinate + CO2

Names: L-hyoscyamine,2-oxoglytarate:oxygen oxidoreductase ((6S)-hydroxylating); hyoscyamine (6S)-dioxygenase
EC numbers: 1.14.11.11 (hyoscyamine (6S)-dioxygenase)
Source identifiers: KEGG R03812
MetaNetX MNXR148375
